Curated chemical-gene interactions, Comparative Toxicogenomics Database
Organism: Rattus norvegicus

Effects on cell and tissue processes:
- the compound results in increased calcium-mediated signaling using intracellular calcium source, in Neutrophils, Cells, Cultured (PMID 19360947)
- the compound promotes the reaction [N-Formylmethionine Leucyl-Phenylalanine results in increased positive regulation of neutrophil chemotaxis], in Neutrophils, Cells, Cultured (PMID 19360947)
- [the compound results in increased positive regulation of reactive oxygen species biosynthetic process] which results in increased abundance of Reactive Oxygen Species, in Neutrophils, Cells, Cultured (PMID 18405933)

Compound: microcystin YR (MeSH C065685)
